ZIKV Infection and miRNA Network in Pathogenesis and Immune Response
ZIKV Infection and miRNA Network in Pathogenesis and Immune Response. Carolina Manganeli Polonio, et al. Viruses. 2021 Oct;13(10):1992. PMC8541119, F2

MiRNAs post-transcription regulation. miRNAs control (A) brain development and different pathway involved (B) in antiviral immune response, neurogenesis, cell death, and cell cycle in response to ZIKV and other flavivirus infections. Figure created by authors using BioRender.com.
